MNXR197667: reaction in the MetaNetX namespace

Reaction: UDP (MNXM1102128) + cyanidin 3,5-di-O-beta-D-glucoside (MNXM1371151) + 2 H(+) (MNXM1) = UDP-alpha-D-glucose (MNXM1364019) + Cyanidin 5-O-glucoside (MNXM1370293)
Mass and charge balanced.
Compounds:
- UDP (MNXM1102128; chebi:58223), C9H11N2O12P2, charge -3, SMILES O=C1C=CN([C@@H]2O[C@H](COP(=O)([O-])OP(=O)([O-])[O-])[C@@H](O)[C@H]2O)C(=O)N1
- cyanidin 3,5-di-O-beta-D-glucoside (MNXM1371151; chebi:71511), C27H30O16, charge 0, SMILES [O-]C1=CC2=[O+]C(C3=CC(O)=C(O)C=C3)=C(O[C@@H]3O[C@H](CO)[C@@H](O)[C@H](O)[C@H]3O)C=C2C(O[C@@H]2O[C@H](CO)[C@@H](O)[C@H](O)[C@H]2O)=C1
- H(+) (MNXM1; mnx:PROTON), H, charge 1, SMILES [H+]
- UDP-alpha-D-glucose (MNXM1364019; chebi:58885), C15H22N2O17P2, charge -2, SMILES O=C1C=CN([C@@H]2O[C@H](COP(=O)([O-])OP(=O)([O-])O[C@H]3O[C@H](CO)[C@@H](O)[C@H](O)[C@H]3O)[C@@H](O)[C@H]2O)C(=O)N1
- Cyanidin 5-O-glucoside (MNXM1370293; chebi:80434), C21H21O11, charge 1, SMILES OC[C@H]1O[C@@H](OC2=C3C=C(O)C(C4=CC(O)=C(O)C=C4)=[O+]C3=CC(O)=C2)[C@H](O)[C@@H](O)[C@@H]1O
EC numbers: 2.4.1

The same reaction in each source database:
- MetaCyc RXN-8006: UDP-alpha-D-glucose + cyanidin 5-O-beta-D-glucoside => cyanidin 3,5-di-O-beta-D-glucoside + UDP
